Gene cluster studied by experiment.
Organism: Bacteroides ovatus
Genome: NZ_DS264579, 178929-188331
Loci: BACOVA_RS11930-BACOVA_RS11950 (BACOVA_02741-BACOVA_02745)
Evidence: microarray, enzyme activity assay, high performance anion exchange chromatography, mass spectrometry, RNA-seq
PMID: 29020628+22205877+32801182

Genes in order:

BACOVA_RS11930, 1-816 (+): CAZyme, GH16
BACOVA_RS11935, 837-4025 (+): transporter, TC 1.B.14.6.2
BACOVA_RS11940, 4037-5713 (+): transporter, TC 8.A.46.2.2
BACOVA_RS11945, 5734-6996 (+)
BACOVA_RS11950, 7109-9403 (+): CAZyme, GH3

The entry described above is beta-glucan degradation locus of Bacteroides ovatus (PUL0308).